Pathway figure: TGFB family signaling for Müllerian duct regression
Paper: Functional Redundancy of TGF-beta Family Type I Receptors and Receptor-Smads in Mediating Anti-Müllerian Hormone-Induced Müllerian Duct Regression in the Mouse. G.D. Orvis, et al. Biol Reprod. ;78(6):994-1001. PMC4023255, F5
Text mining of the figure suggests these Homo sapiens genes: AMH, AMHR2, SMAD5, SMAD1, BMPR1A, ACVR1, MMP2, CTNNB1
Text mining of the figure suggests these Mus musculus genes: Amh, Amhr2, Smad5, Smad1, Bmpr1a, Acvr1, Mmp2, Ctnnb1, wd

Caption: TGF-β family signaling for Müllerian duct regression. Diagram of transverse section of the mouse urogenital ridge at E14.5 (A). Summary of AMH signaling pathway in the Müllerian duct of male and female embryos (B). In males, AMH produced by the fetal testis signals through AMHR2 expressed by the mesenchyme, which activates ACVR1 and BMPR1A, which in turn activates SMAD1 and SMAD5 to induce the expression of SMAD8, MMP2, and a possible WNT. The mesoepithelium regresses in response to these signals. Females, which do not produce AMH at this time, do not activate the TGF-β type I receptors or r-Smads and therefore do not regress the Müllerian duct. ce, coelomic epithelium; m, Müllerian duct mesenchyme; md, Müllerian duct mesoepithelium; wd, Wolffian duct.
